Abscisic acid biosynthesis

Organism: Oryza sativa
Source: Plant Reactome R-OSA-1119374; GO: abscisic acid biosynthetic process (GO:0009688)

Data source: RiceCyc

Parent pathway: Abscisic acid homeostasis; ABA biosynthesis and mediated signaling

Steps in order:

1. trans-neoxanthin->9'-cis-neoxanthin
Equation: trans-neoxanthin [cytosol] -> 9'-cis-neoxanthin [plastid]
spontaneous conversion (?) of trans-neoxanthin to 9-cis neoxanthin. No enzyme has been identified for this conversion
Where:
  trans-neoxanthin = all-trans-neoxanthin
Followed by: step 2

2. 9-cis-epoxycarotenoid dioxygenase
Equation: 9'-cis-neoxanthin [plastid] + O2 [plastid] -> C25-allenic-apo-aldehyde [plastid] + xanthoxin [cytosol]
Catalyst: 9-cis-epoxycarotenoid dioxygenase [plastid], 9-cis-epoxycarotenoid dioxygenase activity (EC 1.13.11.51)
9-cis-neoxanthin is converted to xanthoxin by 9-cis-epoxycarotenoid dioxygenase.
Where:
  C25-allenic-apo-aldehyde = (3S,5R,6R)-3,5-dihydroxy-6,7-didehydro-5,6-dihydro-12'-apo-beta-caroten-12'-al
  xanthoxin = 2-cis,4-trans-xanthoxin
  9-cis-epoxycarotenoid dioxygenase = any of 9-cis-epoxycarotenoid dioxygenase (LOC_Os03g44380) (NCED3), 9-cis-epoxycarotenoid dioxygenase (LOC_Os07g05940), 9-cis-epoxycarotenoid dioxygenase (LOC_Os12g42280) (NCED5), 9-cis-epoxycarotenoid dioxygenase (LOC_Os12g44310)
Followed by: step 3

3. Xanthoxin dehydrogenase
Equation: NAD+ + xanthoxin -> H+ + NADH + abscisic aldehyde
Takes place in: cytosol
Catalyst: xanthoxin dehydrogenase (LOC_Os03g59610) (Os03g0810800), oxidoreductase activity (EC 1)
2-cis,4-trans-xanthoxin + NAD+ <=> abscisic aldehyde + NADH + H+
Followed by: step 4

4. Abscisic-aldehyde oxidase
Equation: H2O + O2 + abscisic aldehyde -> ABA + H2O2
Takes place in: cytosol
Catalyst: abscisic aldehyde oxidase, aldehyde oxidase activity (EC 1.2.3.1)
abscisic aldehyde+ H2O+ O2 <=> (+)-abscisate + H2O2+ H+
Where:
  ABA = (+)-abscisate
  abscisic aldehyde oxidase = any of abscisic aldehyde oxidase (LOC_Os03g57680) (Os03g0790700), abscisic aldehyde oxidase (LOC_Os03g57690) (Os03g0790900), abscisic aldehyde oxidase (LOC_Os07g18120 ) (Os07g0281700)

Participating genes (8): LOC_Os07g05940, LOC_Os12g44310, NCED3, NCED5, Os03g0790700, Os03g0790900, Os03g0810800, Os07g0281700